Neutral and basic amino acid transport protein rBAT/B(0,+)-type amino acid transporter 1

Organism: Homo sapiens

Subunits:
Neutral and basic amino acid transport protein rBAT (SLC3A1, UniProt Q07837). Involved in the high-affinity, sodium-independent transport of cystine and neutral and dibasic amino acids (system B(0,+)-like activity). May function as an activator of SLC7A9 and be involved in the high-affinity reabsorption of cystine in the kidney tubule
B(0,+)-type amino acid transporter 1 (SLC7A9, UniProt P82251). Involved in the high-affinity, sodium-independent transport of cystine and neutral and dibasic amino acids (system b(0,+)-like activity). Thought to be responsible for the high- affinity reabsorption of cystine in the kidney tubule

Transport:
L-Cysteine: Extracellular Space => Cytosol; transporter in Cell Membrane